Pathway figure: AMPK and Polycystic Kidney Disease Drug Development: An Interesting Off-Target Target
Paper: AMPK and Polycystic Kidney Disease Drug Development: An Interesting Off-Target Target. Michael J. Caplan. Front Med (Lausanne). 2022;9:753418. PMC8841847, F1

Caption: Activation of the AMPK enzyme, depicted as a heterotrimer of α, β and γ subunits, can result in inhibition of of the mTOR pathway, of CFTR-mediated fluid secretion and of cAMP accumulation. AMPK activity can be stimulated indirectly by interventions that reduce ATP production [metformin, thiazolidinediones, 2-deoxy-D-glucose (2DG), calorie restriction] or directly (salicylate). All of interventions slow disease progression in animal models of ADPKD. Created with Biorender.com.
